Organism: Homo sapiens
EC: 3.2.1.14

Function:
Degrades chitin, chitotriose and chitobiose. May participate in the defense against nematodes and other pathogens. Isoform 3 has no enzymatic activity.

Reactions catalysed:
Chitin => Chitobiose
Chitin => N-Acetyl-D-glucosamine

Enzyme or complex: Chitotriosidase-1 (CHIT1, UniProt Q13231)